Protein ubiquitination in Mus musculus (Mouse) (part 4 of 12)

Class: Protein modification

Member: F-box only protein 11, gene Fbxo11, UniProt Q7TPD1
  Location: Nucleus. Chromosome
  Function: Substrate recognition component of a SCF (SKP1-CUL1-F-box protein) E3 ubiquitin-protein ligase complex which mediates the ubiquitination and subsequent proteasomal degradation of target proteins, such as DTL/CDT2, BCL6, SNAI1 and PRDM1/BLIMP1 (PubMed:25827072). The SCF(FBXO11) complex mediates ubiquitination and degradation of BCL6, thereby playing a role in the germinal center B-cells terminal differentiation toward memory B-cells and plasma cells (By similarity). The SCF(FBXO11) complex also mediates ubiquitination and degradation of DTL, an important step for the regulation of TGF-beta signaling, cell migration and the timing of the cell-cycle progression and exit (By similarity). The SCF(FBXO11) complex also catalyzes ubiquitination and degradation of GSK3B-phosphorylated SNAI1 (PubMed:25827072). Binds to and neddylates phosphorylated p53/TP53, inhibiting its transcriptional activity (By similarity). Plays a role in the regulatiom of erythropoiesis but not myelopoiesis or megakaryopoiesis (By similarity). Mechanistically, activates erythroid genes by mediating the degradation of BAHD1, a heterochromatin-associated protein that recruits corepressors to H3K27me3 marks (By similarity). Participates in macrophage cell death and inflammation in response to bacterial toxins by regulating the expression of complement 5a receptor 1/C5AR1 and IL-1beta (By similarity). Acts as a critical regulator to determine the level of MHC-II by mediating the recognition of degron at the P/S/T domain of CIITA leading to its ubiquitination and subsequent degradation via the proteasome (By similarity). Participates in the antiviral repsonse by initiating the activation of TBK1-IRF3-IFN-I axis (By similarity). Mediates the 'Lys-63'-linked ubiquitination of TRAF3 to strengthen the interaction between TRAF3 and TBK1 (By similarity).
  Evidence for the pathway: experimental (PMID:25827072)
Member: F-box only protein 2, gene Fbxo2, UniProt Q80UW2
  Location: Cytoplasm. Microsome membrane; Peripheral membrane protein; Cytoplasmic side
  Function: Substrate recognition component of a SCF (SKP1-CUL1-F-box protein) E3 ubiquitin-protein ligase complex that mediates the ubiquitination and subsequent proteasomal degradation of target proteins. Involved in the endoplasmic reticulum-associated degradation pathway (ERAD) for misfolded lumenal proteins by recognizing and binding sugar chains on unfolded glycoproteins that are retrotranslocated into the cytosol and promoting their ubiquitination and subsequent degradation. Prevents formation of cytosolic aggregates of unfolded glycoproteins that have been retrotranslocated into the cytosol. Able to recognize and bind denatured glycoproteins, preferentially those of the high-mannose type.
Member: F-box only protein 25, gene Fbxo25, UniProt Q9D2Y6
  Location: Nucleus
  Function: Substrate-recognition component of the SCF (SKP1-CUL1-F-box protein)-type E3 ubiquitin ligase complex. May play a role in accumulation of expanded polyglutamine (polyQ) protein huntingtin (HTT).
Member: F-box only protein 3, gene Fbxo3, UniProt Q9DC63
  Location: Nucleus
  Function: Substrate recognition component of the SCF (SKP1-CUL1-F-box protein)-type E3 ubiquitin ligase complex, SCF(FBXO3), which mediates the ubiquitination and subsequent proteasomal degradation of target proteins (By similarity). Mediates the ubiquitination of HIPK2 and probably that of EP300, leading to rapid degradation by the proteasome (By similarity). In the presence of PML, HIPK2 ubiquitination still occurs, but degradation is prevented (By similarity). PML, HIPK2 and FBXO3 may act synergically to activate p53/TP53-dependent transactivation (By similarity). The SCF(FBXO3) also acts as a regulator of inflammation by mediating ubiquitination and degradation of FBXL2: specifically recognizes FBXL2 phosphorylated at 'Thr-404' and promotes its ubiquitination (PubMed:23542741).
  Evidence for the pathway: experimental (PMID:23542741)
Member: F-box only protein 30, gene Fbxo30, UniProt Q8BJL1
  Function: Substrate-recognition component of the SCF (SKP1-CUL1-F-box protein)-type E3 ubiquitin ligase complex. Required for muscle atrophy following denervation.
Member: F-box only protein 31, gene Fbxo31, UniProt Q3TQF0
  Location: Cytoplasm. Cytoplasm, cytoskeleton, microtubule organizing center, centrosome
  Function: Substrate-recognition component of the SCF(FBXO31) protein ligase complex, which specifically mediates the ubiquitination of proteins amidated at their C-terminus in response to oxidative stress, leading to their degradation by the proteasome (By similarity). FBXO31 specifically recognizes and binds C-terminal peptides bearing an amide: C-terminal amidation in response to oxidative stress takes place following protein fragmentation (By similarity). The SCF(FBXO31) also plays a role in G1 arrest following DNA damage by mediating ubiquitination of phosphorylated cyclin-D1 (CCND1), promoting its degradation by the proteasome, resulting in G1 arrest (By similarity). The SCF(FBXO31) complex is however not a major regulator of CCND1 stability during the G1/S transition (PubMed:22124152). In response to genotoxic stress, the SCF(FBXO31) complex directs ubiquitination and degradation of phosphorylated MDM2, thereby promoting p53/TP53-mediated DNA damage response (By similarity). SCF(FBXO31) complex is required for genomic integrity by catalyzing ubiquitination and degradation of cyclin-A (CCNA1 and/or CCNA2) during the G1 phase (By similarity). In response to genotoxic stress, the SCF(FBXO31) complex directs ubiquitination and degradation of phosphorylated FBXO46 and MAP2K6 (By similarity). SCF(FBXO31) complex promotes ubiquitination and degradation of CDT1 during the G2 phase to prevent re-replication (By similarity). The SCF(FBXO31) complex also mediates ubiquitination and degradation of DUSP6, OGT and PARD6A (By similarity).
  Evidence for the pathway: by similarity
Member: F-box only protein 32, gene Fbxo32, UniProt Q9CPU7
  Location: Cytoplasm. Nucleus
  Function: Substrate recognition component of a SCF (SKP1-CUL1-F-box protein) E3 ubiquitin-protein ligase complex which mediates the ubiquitination and subsequent proteasomal degradation of target proteins. Probably recognizes and binds to phosphorylated target proteins during skeletal muscle atrophy. Recognizes TERF1. Negatively regulates macrophage efferocytosis by promoting the ubiquitination of the transcription factor KLF4, suppressing the receptor tyrosine kinase MERTK transcription (PubMed:39986490). Regulates LPS-induced apoptosis and mitochondrial dysfunction through ANXA1 ubiquitination and degradation (PubMed:24789905). Mediates cyclin D1 protein stabilization via 'Lys-27'-linked ubiquitination (By similarity).
Member: F-box only protein 33, gene Fbxo33, UniProt Q8VE08
  Function: Substrate recognition component of a SCF (SKP1-CUL1-F-box protein) E3 ubiquitin-protein ligase complex which mediates the ubiquitination and subsequent proteasomal degradation of target proteins. Probably recognizes and binds to phosphorylated target proteins. Recognizes YBX1.
Member: F-box only protein 38, gene Fbxo38, UniProt Q8BMI0
  Location: Cytoplasm, cytosol. Nucleus
  Function: Substrate recognition component of a SCF (SKP1-CUL1-F-box protein) E3 ubiquitin-protein ligase complex which mediates the ubiquitination and subsequent proteasomal degradation of PDCD1/PD-1, thereby regulating T-cells-mediated immunity (PubMed:30487606). Required for anti-tumor activity of T-cells by promoting the degradation of PDCD1/PD-1; the PDCD1-mediated inhibitory pathway being exploited by tumors to attenuate anti-tumor immunity and facilitate tumor survival (PubMed:30487606). May indirectly stimulate the activity of transcription factor KLF7, a regulator of neuronal differentiation, without promoting KLF7 ubiquitination (PubMed:14729953, PubMed:16990251).
  Evidence for the pathway: by similarity
Member: F-box only protein 4, gene Fbxo4, UniProt Q8CHQ0
  Location: Cytoplasm
  Function: Substrate recognition component of a SCF (SKP1-CUL1-F-box protein) E3 ubiquitin-protein ligase complex that mediates the ubiquitination and subsequent proteasomal degradation of target proteins (PubMed:17081987, PubMed:18598945, PubMed:19767775, PubMed:29142209). Promotes ubiquitination of cyclin-D1 (CCND1) and its subsequent proteasomal degradation (PubMed:17081987, PubMed:18598945, PubMed:19767775). However, it does not act as a major regulator of CCND1 stability during the G1/S transition (PubMed:22124152). Recognizes TERF1 and promotes its ubiquitination together with UBE2D1 (By similarity). Promotes ubiquitination of FXR1 following phosphorylation of FXR1 by GSK3B, leading to FXR1 degradation by the proteasome (PubMed:29142209).
  Evidence for the pathway: experimental (PMID:17081987, PMID:18598945, PMID:19767775, PMID:29142209)
Member: F-box only protein 43, gene Fbxo43, UniProt Q8CDI2
  Function: Required to establish and maintain the arrest of oocytes at the second meiotic metaphase until fertilization. Acts by inhibiting the anaphase-promoting complex/cyclosome (APC/C) ubiquitin ligase. Probably recognizes and binds to some phosphorylated proteins and promotes their ubiquitination and degradation (PubMed:16456547). Plays a vital role in modulating the ubiquitilation of CCNB1 and CDK1 during gametogenesis (PubMed:28723571).
Member: F-box/SPRY domain-containing protein 1, gene Fbxo45, UniProt Q8K3B1
  Location: Secreted. Postsynaptic cell membrane. Presynaptic cell membrane. Nucleus
  Function: Component of E3 ubiquitin ligase complex consisting of FBXO45, MYCBP2 and SKP1. Functions in substrate recognition but plays also an important role in assembly of the complex (By similarity). Required for normal neuromuscular synaptogenesis, axon pathfinding and neuronal migration (PubMed:32341084). Regulates neuron migration during brain development through interaction with N-cadherin/CDH2 after secretion via a non-classical mechanism (By similarity). Plays a role in the regulation of neurotransmission at mature neurons (By similarity). May control synaptic activity by controlling UNC13A via ubiquitin dependent pathway (By similarity). Specifically recognizes TP73, promoting its ubiquitination and degradation. Polyubiquitinates NMNAT2, an adenylyltransferase that acts as an axon maintenance factor, and regulates its stability and degradation by the proteasome. Acts also by ubiquitinating FBXW7 during prolonged mitotic arrest and promotes FBXW7 proteasomal degradation. Induces subsequently an increase in mitotic slippage and prevents mitotic cell death. In response to influenza infection, mediates interferon-lambda receptor IFNLR1 polyubiquitination and degradation through the ubiquitin-proteasome system by docking with its intracellular receptor domain (By similarity).
Member: F-box only protein 46, gene Fbxo46, UniProt Q8BG80
  Function: Substrate-recognition component of the SCF(FBXO46) protein ligase complex, which mediates the ubiquitination and degradation of target proteins. In absence of stress, the SCF(FBXO46) complex catalyzes ubiquitination and degradation of MTOR-phosphorylated FBXO31.
  Evidence for the pathway: by similarity
Member: F-box only protein 5, gene Fbxo5, UniProt Q7TSG3
  Location: Nucleus. Cytoplasm. Cytoplasm, cytoskeleton, spindle
  Function: Regulator of APC activity during mitotic and meiotic cell cycle (PubMed:15526037, PubMed:16809773, PubMed:17190794). During mitotic cell cycle plays a role as both substrate and inhibitor of APC-FZR1 complex (PubMed:16809773). During G1 phase, plays a role as substrate of APC-FZR1 complex E3 ligase. Then switches as an inhibitor of APC-FZR1 complex during S and G2 leading to cell-cycle commitment. As APC inhibitor, prevents the degradation of APC substrates at multiple levels: by interacting with APC and blocking access of APC substrates to the D-box co-receptor, formed by FZR1 and ANAPC10; by suppressing ubiquitin ligation and chain elongation by APC by preventing the UBE2C and UBE2S activities. Plays a role in genome integrity preservation by coordinating DNA replication with mitosis through APC inhibition in interphase to stabilize CCNA2 and GMNN in order to promote mitosis and prevent rereplication and DNA damage-induced cellular senescence (By similarity). During oocyte maturation, plays a role in meiosis through inactivation of APC-FZR1 complex. Inhibits APC through RPS6KA2 interaction that increases FBXO5 affiniy for CDC20 leading to the metaphase arrest of the second meiotic division before fertilization (PubMed:15526037). Controls entry into the first meiotic division through inactivation of APC-FZR1 complex (PubMed:17190794). Promotes migration and osteogenic differentiation of mesenchymal stem cells (By similarity).
Member: F-box only protein 6, gene Fbxo6, UniProt Q9QZN4
  Location: Cytoplasm
  Function: Substrate-recognition component of the SCF(FBXO6) E3 ubiquitin ligase complex, which specifically mediates the ubiquitination of glycosylated proteins. The SCF(FBXO6) complex accepts ubiquitin from E2 ubiquitin-conjugating enzymes and then transfers it to lysine residues of protein substrates via isopeptide bonds (PubMed:12939278, PubMed:15723043). Involved in endoplasmic reticulum-associated degradation pathway (ERAD) for misfolded lumenal proteins by recognizing and binding sugar chains on unfolded glycoproteins that are retrotranslocated into the cytosol and promoting their ubiquitination and subsequent degradation (PubMed:12939278, PubMed:15723043). Able to recognize and bind denatured glycoproteins, which are modified with not only high-mannose but also complex-type oligosaccharides. Also recognizes sulfated glycans (PubMed:12939278, PubMed:15723043). Involved in DNA damage response by specifically recognizing activated CHEK1 (phosphorylated on 'Ser-345'), promoting its ubiquitination and degradation (By similarity). Ubiquitination of CHEK1 is required to ensure that activated CHEK1 does not accumulate as cells progress through S phase, or when replication forks encounter transient impediments during normal DNA replication (By similarity). Acts as a negative regulator of endoplasmic reticulum stress-induced apoptosis by mediating ubiquitination and degradation of ERO1A (By similarity). Together with ARIH1, the SCF(FBXO6) complex is also able to catalyze ubiquitination of serine and threonine residues on target proteins via oxyester linkages, as well as ubiquitination of the 6-hydroxy group N-acetylglucosamine (GlcNAc) residue carbohydrates (By similarity). In the absence of NGLY1, the SCF(FBXO6) complex recognizes and binds N-linked glycans associated with NFE2L1/NRF1 glycoprotein and recruits ARHI1: ARHI1 and UBE2L3 then ubiquitinate (1) GlcNAc residues generated by ENGASE from the N-glycans on NFE2L1/NRF1 and (2) serine and threonine residues of NFE2L1/NRF1, preventing NFE2L1/NRF1 activation (By similarity).
  Evidence for the pathway: experimental (PMID:12939278, PMID:15723043)
Member: F-box only protein 7, gene Fbxo7, UniProt Q3U7U3
  Location: Cytoplasm. Nucleus. Mitochondrion. Cytoplasm, cytosol
  Function: Substrate recognition component of a SCF (SKP1-CUL1-F-box protein) E3 ubiquitin-protein ligase complex which mediates the ubiquitination and subsequent proteasomal degradation of target proteins and plays a role in several biological processes such as cell cycle, cell proliferation, or maintenance of chromosome stability. Recognizes and ubiquitinates BIRC2 and the cell cycle regulator DLGAP5. Plays a role downstream of PINK1 in the clearance of damaged mitochondria via selective autophagy (mitophagy) by targeting PRKN to dysfunctional depolarized mitochondria. Promotes MFN1 ubiquitination. Mediates the ubiquitination and proteasomal degradation of UXT isoform 2, thereby impairing the NF-kappa-B signaling pathway. Inhibits NF-kappa-B pathway also by promoting the ubiquitination of TRAF2 (By similarity). Affects the assembly state and activity of the proteasome in the cells including neurons by ubiquitinating the proteasomal subunit PSMA2 via 'Lys-63'-linked polyubiquitin chains (PubMed:27497298). Promotes 'Lys-48'-linked polyubiquitination SIRT7, leading to the hydrogen peroxide-induced cell death (By similarity).
Member: F-box only protein 9, gene Fbxo9, UniProt Q8BK06
  Location: Cytoplasm
  Function: Substrate recognition component of a SCF (SKP1-CUL1-F-box protein) E3 ubiquitin-protein ligase complex which mediates the ubiquitination and subsequent proteasomal degradation of target proteins and plays a role in several biological processes such as cell cycle, cell proliferation, or maintenance of chromosome stability. Ubiquitinates mTORC1-bound TTI1 and TELO2 when they are phosphorylated by CK2 following growth factor deprivation, leading to their degradation. In contrast, does not mediate ubiquitination of TTI1 and TELO2 when they are part of the mTORC2 complex. As a consequence, mTORC1 is inactivated to restrain cell growth and protein translation, while mTORC2 is the activated due to the relief of feedback inhibition by mTORC1 (By similarity). Plays a role in maintaining epithelial cell survival by regulating the turn-over of chromatin modulator PRMT4 through ubiquitination and degradation by the proteasomal pathway (By similarity). Also regulates PPARgamma stability by facilitating PPARgamma/PPARG ubiquitination and thereby plays a role in adipocyte differentiation (PubMed:23643813, PubMed:27197753).
Member: F-box/WD repeat-containing protein 11, gene Fbxw11, UniProt Q5SRY7
  Location: Cytoplasm. Nucleus
  Function: Substrate recognition component of a SCF (SKP1-CUL1-F-box protein) E3 ubiquitin-protein ligase complex which mediates the ubiquitination and subsequent proteasomal degradation of target proteins (PubMed:11896578). Probably recognizes and binds to phosphorylated target proteins: the interaction with substrates requires the phosphorylation of the two serine residues in the substrates' destruction motif D-S-G-X(2,3,4)-S (By similarity). SCF(FBXW11) mediates the ubiquitination of phosphorylated CTNNB1 and participates in Wnt signaling regulation (By similarity). SCF(FBXW11) plays a key role in NF-kappa-B activation by mediating ubiquitination of phosphorylated NFKBIA, leading to its degradation by the proteasome, thereby allowing the associated NF-kappa-B complex to translocate into the nucleus and to activate transcription (PubMed:11896578). The SCF(FBXW11) complex also regulates NF-kappa-B by mediating ubiquitination of phosphorylated NFKB1: specifically ubiquitinates the p105 form of NFKB1, leading to its degradation (By similarity). SCF(FBXW11) mediates the ubiquitination of IFNAR1 (By similarity). SCF(FBXW11) mediates the ubiquitination of CEP68; this is required for centriole separation during mitosis (By similarity). Involved in the oxidative stress-induced a ubiquitin-mediated decrease in RCAN1 (By similarity). Mediates the degradation of CDC25A induced by ionizing radiation in cells progressing through S phase and thus may function in the intra-S-phase checkpoint (By similarity). Has an essential role in the control of the clock-dependent transcription via degradation of phosphorylated PER1 and phosphorylated PER2 (PubMed:18782782). SCF(FBXW11) mediates the ubiquitination of CYTH1, and probably CYTH2 (By similarity). SCF(FBXW11) acts as a regulator of mTORC1 signaling pathway by catalyzing ubiquitination and subsequent proteasomal degradation of phosphorylated DEPTOR, TFE3 and MITF (By similarity).
  Evidence for the pathway: experimental (PMID:11896578)
Member: F-box/WD repeat-containing protein 15, gene Fbxw15, UniProt L7N1X6
  Location: Cytoplasm, cytosol. Endoplasmic reticulum. Nucleus
  Function: Substrate-recognition component of an SCF (SKP1-CUL1-F-box protein)-type E3 ubiquitin ligase complex. Promotes KAT7 ubiquitination and subsequent degradation in collaboration with MAP2K1 kinase, leading to reduced histone H3K14 acetylation and increased cell proliferation.
  Evidence for the pathway: experimental (PMID:23319590)
Member: F-box/WD repeat-containing protein 18, gene Fbxw18, UniProt Q3TSA9
  Regulation: In oocytes and preimplantation embryos, SCF(Fbxw18) ubiquitin ligase complex is maintained inactive by cytoplasmic lattices.
  Function: Substrate-recognition component of a SCF (SKP1-CUL1-F-box protein)-type E3 ubiquitin ligase complex, which mediates ubiquitination and degradation of target proteins.
  Evidence for the pathway: by similarity
Member: F-box/WD repeat-containing protein 19, gene Fbxw19, UniProt Q8C2W8
  Regulation: In oocytes and preimplantation embryos, SCF(Fbxw19) ubiquitin ligase complex is maintained inactive by cytoplasmic lattices.
  Function: Substrate-recognition component of a SCF (SKP1-CUL1-F-box protein)-type E3 ubiquitin ligase complex, which mediates ubiquitination and degradation of target proteins.
  Evidence for the pathway: by similarity
Member: F-box/WD repeat-containing protein 20, gene Fbxw20, UniProt Q5U467
  Regulation: In oocytes and preimplantation embryos, SCF(Fbxw20) ubiquitin ligase complex is maintained inactive by cytoplasmic lattices.
  Function: Substrate-recognition component of a SCF (SKP1-CUL1-F-box protein)-type E3 ubiquitin ligase complex, which mediates ubiquitination and degradation of target proteins.
  Evidence for the pathway: by similarity
Member: F-box/WD repeat-containing protein 21, gene Fbxw21, UniProt Q8BI38
  Regulation: In oocytes and preimplantation embryos, SCF(Fbxw21) ubiquitin ligase complex is maintained inactive by cytoplasmic lattices.
  Function: Substrate-recognition component of a SCF (SKP1-CUL1-F-box protein)-type E3 ubiquitin ligase complex, which mediates ubiquitination and degradation of target proteins.
  Evidence for the pathway: by similarity
Member: F-box/WD repeat-containing protein 24, gene Fbxw24, UniProt E9PXM9
  Regulation: In oocytes and preimplantation embryos, SCF(Fbxw24) ubiquitin ligase complex is maintained inactive by cytoplasmic lattices.
  Location: Nucleus
  Function: Substrate-recognition component of a SCF (SKP1-CUL1-F-box protein)-type E3 ubiquitin ligase complex, which mediates ubiquitination and degradation of target proteins (PubMed:35858239). Acts as a regulator of female fertility by mediating ubiquitination and degradation of specific proteins during meiosis, such as SYCP3, a key component of the synaptonemal complex that holds homologous chromosomes together (PubMed:35858239).
  Evidence for the pathway: experimental (PMID:35858239)
Member: F-box/WD repeat-containing protein 5, gene Fbxw5, UniProt Q9QXW2
  Location: Cytoplasm
  Function: Substrate recognition component of both SCF (SKP1-CUL1-F-box protein) and DCX (DDB1-CUL4-X-box) E3 ubiquitin-protein ligase complexes. Substrate-specific adapter of the DCX(FBXW5) E3 ubiquitin-protein ligase complex which mediates the polyubiquitination and subsequent degradation of TSC2. May also act as a negative regulator of MAP3K7/TAK1 signaling in the interleukin-1B (IL1B) signaling pathway. Substrate recognition component of the SCF(FBXW5) E3 ubiquitin-protein ligase complex which mediates the ubiquitination and subsequent proteasomal degradation of SASS6 during S phase, leading to prevent centriole reduplication (By similarity). The SCF(FBXW5) complex also mediates ubiquitination and degradation of actin-regulator EPS8 during G2 phase, leading to the transient degradation of EPS8 and subsequent cell shape changes required to allow mitotic progression.
Member: F-box/WD repeat-containing protein 7, gene Fbxw7, UniProt Q8VBV4
  Location: Nucleus, nucleoplasm. Chromosome
  Function: Substrate recognition component of a SCF (SKP1-CUL1-F-box protein) E3 ubiquitin-protein ligase complex which mediates the ubiquitination and subsequent proteasomal degradation of target proteins (PubMed:21953459, PubMed:22748924). Recognizes and binds phosphorylated sites/phosphodegrons within target proteins and thereafter brings them to the SCF complex for ubiquitination (PubMed:22748924). Mediates ubiquitination and subsequent degradation of CCNE1 and MYC (PubMed:22748924). Identified substrates include cyclin-E (CCNE1 or CCNE2), DISC1, JUN, MYC, NOTCH1 released notch intracellular domain (NICD), NOTCH2, MCL1, MLST8, RICTOR and probably PSEN1 (By similarity). Acts as a negative regulator of JNK signaling by binding to phosphorylated JUN and promoting its ubiquitination and subsequent degradation (By similarity). SCF(FBXW7) complex mediates the ubiquitination and subsequent degradation of NFE2L1 (PubMed:21953459). Involved in bone homeostasis and negative regulation of osteoclast differentiation (PubMed:29149593). Regulates the amplitude of the cyclic expression of hepatic core clock genes and genes involved in lipid and glucose metabolism via ubiquitination and proteasomal degradation of their transcriptional repressor NR1D1; CDK1-dependent phosphorylation of NR1D1 is necessary for SCF(FBXW7)-mediated ubiquitination (PubMed:27238018). Also able to promote 'Lys-63'-linked ubiquitination in response to DNA damage (By similarity). The SCF(FBXW7) complex facilitates double-strand break repair following phosphorylation by ATM: phosphorylation promotes localization to sites of double-strand breaks and 'Lys-63'-linked ubiquitination of phosphorylated XRCC4, enhancing DNA non-homologous end joining (By similarity).
  Evidence for the pathway: experimental (PMID:21953459, PMID:22748924)
Member: F-box/WD repeat-containing protein 8, gene Fbxw8, UniProt Q8BIA4
  Location: Cytoplasm, perinuclear region. Golgi apparatus. Cytoplasm, cytosol
  Function: Substrate-recognition component of the Cul7-RING(FBXW8) ubiquitin ligase complex, which mediates the ubiquitination and subsequent proteasomal degradation of target proteins (By similarity). The Cul7-RING(FBXW8) complex mediates ubiquitination and consequent degradation of GORASP1, acting as a component of the ubiquitin ligase pathway that regulates Golgi morphogenesis and dendrite patterning in brain (By similarity). Mediates ubiquitination and degradation of IRS1 in a mTOR-dependent manner: the Cul7-RING(FBXW8) complex recognizes and binds IRS1 previously phosphorylated by S6 kinase (RPS6KB1 or RPS6KB2) (PubMed:23142081). The Cul7-RING(FBXW8) complex also mediates ubiquitination of MAP4K1/HPK1: recognizes and binds autophosphorylated MAP4K1/HPK1, leading to its degradation, thereby affecting cell proliferation and differentiation (By similarity). The Cul7-RING(FBXW8) complex also mediates ubiquitination of phosphorylated cyclin-D1 (CCND1) (By similarity). The Cul7-RING(FBXW8) complex is however not a major regulator of CCND1 stability during the G1/S transition (PubMed:22124152). Associated component of the 3M complex, suggesting that it mediates some of 3M complex functions (By similarity).
  Evidence for the pathway: experimental (PMID:23142081)
Member: Protein fem-1 homolog A-A, gene Fem1aa, UniProt Q9Z2G1
  Location: Mitochondrion. Cytoplasm
  Function: Substrate-recognition component of a Cul2-RING (CRL2) E3 ubiquitin-protein ligase complex of the DesCEND (destruction via C-end degrons) pathway, which recognizes a C-degron located at the extreme C terminus of target proteins, leading to their ubiquitination and degradation (By similarity). The C-degron recognized by the DesCEND pathway is usually a motif of less than ten residues and can be present in full-length proteins, truncated proteins or proteolytically cleaved forms (By similarity). The CRL2(FEM1A) complex specifically recognizes proteins with an arginine at the C-terminus: recognizes and binds proteins ending with -Lys/Arg-Xaa-Arg and -Lys/Arg-Xaa-Xaa-Arg C-degrons, such as SIL1 or OR51B2, leading to their ubiquitination and degradation (By similarity). Involved in PGE2-EP4-mediated inhibition of inflammation of macrophages via interaction with NFKB1 and PTGER4 (PubMed:18270204, PubMed:26439841). Promotes inflammation in brain microglia through MAP2K4/MKK4-mediated signaling (PubMed:27315781).
  Evidence for the pathway: by similarity
Member: Protein fem-1 homolog A-like, gene Fem1al, UniProt Q8C0T1
  Location: Mitochondrion. Cytoplasm
  Function: Substrate-recognition component of a Cul2-RING (CRL2) E3 ubiquitin-protein ligase complex of the DesCEND (destruction via C-end degrons) pathway, which recognizes a C-degron located at the extreme C terminus of target proteins, leading to their ubiquitination and degradation. The C-degron recognized by the DesCEND pathway is usually a motif of less than ten residues and can be present in full-length proteins, truncated proteins or proteolytically cleaved forms. The CRL2(FEM1A) complex specifically recognizes proteins with an arginine at the C-terminus: recognizes and binds proteins ending with -Lys/Arg-Xaa-Arg and -Lys/Arg-Xaa-Xaa-Arg C-degrons, such as SIL1 or OR51B2, leading to their ubiquitination and degradation.
  Evidence for the pathway: by similarity
Member: Protein fem-1 homolog B, gene Fem1b, UniProt Q9Z2G0
  Regulation: Activity of the CRL2(FEM1B) complex toward FNIP1 is inhibited by BEX family proteins (BEX1, BEX2, BEX3 and/or BEX4) in absence of reductive stress (PubMed:34562363). Mechanistically, BEX proteins act as pseudosubstrate inhibitors that associate with FEM1B via zinc in absence of reductive stress, thereby preventing association between FEM1B and FNIP1 (PubMed:34562363).
  Location: Cytoplasm. Nucleus
  Function: Substrate-recognition component of a Cul2-RING (CRL2) E3 ubiquitin-protein ligase complex of the DesCEND (destruction via C-end degrons) pathway, which recognizes a C-degron located at the extreme C terminus of target proteins, leading to their ubiquitination and degradation (By similarity). The C-degron recognized by the DesCEND pathway is usually a motif of less than ten residues and can be present in full-length proteins, truncated proteins or proteolytically cleaved forms (By similarity). The CRL2(FEM1B) complex specifically recognizes proteins ending with -Gly-Leu-Asp-Arg, such as CDK5R1, leading to their ubiquitination and degradation (By similarity). Also acts as a regulator of the reductive stress response by mediating ubiquitination of reduced FNIP1: in response to reductive stress, the CRL2(FEM1B) complex specifically recognizes a conserved Cys degron in FNIP1 when this degron is reduced, leading to FNIP1 degradation and subsequent activation of mitochondria to recalibrate reactive oxygen species (ROS) (PubMed:32941802, PubMed:34562363). Mechanistically, recognizes and binds reduced FNIP1 through two interface zinc ions, which act as a molecular glue that recruit reduced FNIP1 to FEM1B (PubMed:34562363). Promotes ubiquitination of GLI1, suppressing GLI1 transcriptional activator activity (By similarity). Promotes ubiquitination and degradation of ANKRD37 (PubMed:21723927). Promotes ubiquitination and degradation of SLBP (By similarity). Involved in apoptosis by acting as a death receptor-associated protein that mediates apoptosis (By similarity). Also involved in glucose homeostasis in pancreatic islet (PubMed:16024793). May also act as an adapter/mediator in replication stress-induced signaling that leads to the activation of CHEK1 (By similarity).
  Evidence for the pathway: experimental (PMID:32941802, PMID:34562363)
Member: Protein fem-1 homolog C, gene Fem1c, UniProt Q8CEF1
  Function: Substrate-recognition component of a Cul2-RING (CRL2) E3 ubiquitin-protein ligase complex of the DesCEND (destruction via C-end degrons) pathway, which recognizes a C-degron located at the extreme C terminus of target proteins, leading to their ubiquitination and degradation (By similarity). The C-degron recognized by the DesCEND pathway is usually a motif of less than ten residues and can be present in full-length proteins, truncated proteins or proteolytically cleaved forms (By similarity). The CRL2(FEM1C) complex specifically recognizes proteins with an arginine at the C-terminus: recognizes and binds proteins ending with -Lys/Arg-Xaa-Arg and -Lys/Arg-Xaa-Xaa-Arg C-degrons, such as SIL1 or OR51B2, leading to their ubiquitination and degradation (By similarity). The CRL2(FEM1C) complex mediates ubiquitination and degradation of truncated MSRB1/SEPX1 selenoproteins produced by failed UGA/Sec decoding (By similarity). Promotes ubiquitination and degradation of SLBP (By similarity).
  Evidence for the pathway: by similarity
Member: Fizzy-related protein homolog, gene Fzr1, UniProt Q9R1K5
  Function: Substrate-specific adapter for the anaphase promoting complex/cyclosome (APC/C) E3 ubiquitin-protein ligase complex. Associates with the APC/C in late mitosis, in replacement of CDC20, and activates the APC/C during anaphase and telophase. The APC/C remains active in degrading substrates to ensure that positive regulators of the cell cycle do not accumulate prematurely. At the G1/S transition FZR1 is phosphorylated, leading to its dissociation from the APC/C. Following DNA damage, it is required for the G2 DNA damage checkpoint: its dephosphorylation and reassociation with the APC/C leads to the ubiquitination of PLK1, preventing entry into mitosis. Acts as an adapter for APC/C to target the DNA-end resection factor RBBP8/CtIP for ubiquitination and subsequent proteasomal degradation. Through the regulation of RBBP8/CtIP protein turnover, may play a role in DNA damage response, favoring DNA double-strand repair through error-prone non-homologous end joining (NHEJ) over error-free, RBBP8-mediated homologous recombination (HR).
Member: G2/M phase-specific E3 ubiquitin-protein ligase, gene G2e3, UniProt Q5RJY2, EC 2.3.2.26
  S-ubiquitinyl-[E2 ubiquitin-conjugating enzyme]-L-cysteine + [acceptor protein]-L-lysine = [E2 ubiquitin-conjugating enzyme]-L-cysteine + N(6)-ubiquitinyl-[acceptor protein]-L-lysine. PMID:18511420
  Location: Nucleus. Chromosome. Nucleus, nucleolus. Cytoplasm
  Evidence for the pathway: experimental (PMID:18511420)
Member: Gigaxonin, gene Gan, UniProt Q8CA72
  Location: Cytoplasm. Cytoplasm, cytoskeleton
  Function: Probable cytoskeletal component that directly or indirectly plays an important role in neurofilament architecture. May act as a substrate-specific adapter of an E3 ubiquitin-protein ligase complex which mediates the ubiquitination and subsequent proteasomal degradation of target proteins. Controls degradation of TBCB (By similarity). Controls degradation of MAP1B and MAP1S, and is critical for neuronal maintenance and survival.
  Evidence for the pathway: by similarity
Member: Germ cell-less protein-like 2, gene Gmcl2, UniProt Q99N64
  Location: Nucleus matrix
  Function: Possible function in spermatogenesis. Probable substrate-specific adapter of an E3 ubiquitin-protein ligase complex which mediates the ubiquitination and subsequent proteasomal degradation of target proteins.
  Evidence for the pathway: by similarity
Member: E3 ubiquitin-protein ligase HACE1, gene Hace1, UniProt Q3U0D9, EC 2.3.2.26
  S-ubiquitinyl-[E2 ubiquitin-conjugating enzyme]-L-cysteine + [acceptor protein]-L-lysine = [E2 ubiquitin-conjugating enzyme]-L-cysteine + N(6)-ubiquitinyl-[acceptor protein]-L-lysine.
  Regulation: Sterically autoinhibited in its dimeric state.
  Location: Golgi apparatus, Golgi stack membrane. Cytoplasm. Endoplasmic reticulum
  Function: E3 ubiquitin-protein ligase involved in Golgi membrane fusion and regulation of small GTPases (By similarity). Acts as a regulator of Golgi membrane dynamics during the cell cycle: recruited to Golgi membrane by Rab proteins and regulates postmitotic Golgi membrane fusion (By similarity). Acts by mediating ubiquitination during mitotic Golgi disassembly, ubiquitination serving as a signal for Golgi reassembly later, after cell division (By similarity). Specifically binds GTP-bound RAC1, mediating ubiquitination and subsequent degradation of active RAC1, thereby playing a role in host defense against pathogens (By similarity). May also act as a transcription regulator via its interaction with RARB (PubMed:19350571).
  Evidence for the pathway: by similarity
Member: Protein deacetylase HDAC6, gene Hdac6, UniProt Q9Z2V5, EC 3.5.1.-
  N(6)-acetyl-L-lysyl-[protein] + H2O => L-lysyl-[protein] + acetate [RHEA:58108] PMID:35075301
  N(6)-acetyl-L-lysyl-[alpha-tubulin] + H2O => L-lysyl-[alpha-tubulin] + acetate [RHEA:21548] PMID:12486003, PMID:12606581
  Cofactors: Zn(2+)
  Location: Cytoplasm. Cytoplasm, cytoskeleton. Nucleus. Perikaryon. Cell projection, dendrite. Cell projection, axon. Cell projection, cilium. Cytoplasm, cytoskeleton, microtubule organizing center, centrosome. Cytoplasm, cytoskeleton, cilium basal body
  Evidence for the pathway: by similarity
Member: E3 ubiquitin-protein ligase HECTD1, gene Hectd1, UniProt Q69ZR2, EC 2.3.2.26
  S-ubiquitinyl-[E2 ubiquitin-conjugating enzyme]-L-cysteine + [acceptor protein]-L-lysine = [E2 ubiquitin-conjugating enzyme]-L-cysteine + N(6)-ubiquitinyl-[acceptor protein]-L-lysine. PMID:22431752
  Evidence for the pathway: experimental (PMID:22431752)
Member: Probable E3 ubiquitin-protein ligase HECTD2, gene Hectd2, UniProt Q8CDU6, EC 2.3.2.26
  S-ubiquitinyl-[E2 ubiquitin-conjugating enzyme]-L-cysteine + [acceptor protein]-L-lysine = [E2 ubiquitin-conjugating enzyme]-L-cysteine + N(6)-ubiquitinyl-[acceptor protein]-L-lysine.
  Evidence for the pathway: by similarity
